SLC13A2 (Homo sapiens): relations recorded in Recon X
Pathway Commons derived these pairs by rule from the database's reactions. Any PMIDs belong to those reactions, and may not test the pair.

SLC13A2 catalyses a step that follows the step catalysed by ABCD1 [PMID 8946005, 8967342, 14598172]; ACO1 [PMID 8946005, 8967342, 10419470, 12177002, 12445824, 17244191 and 1 more]; ATP1A1 [PMID 2430951, 2477373, 2559024, 2838329, 8798450, 8833915 and 14 more]; ATP1A2 [PMID 2430951, 2477373, 2559024, 2838329, 8798450, 8833915 and 14 more]; ATP1A3 [PMID 2430951, 2477373, 2559024, 2838329, 8798450, 8833915 and 14 more]; ATP1A4 [PMID 2430951, 2477373, 2559024, 2838329, 8798450, 8833915 and 14 more]; ATP1B1 [PMID 2430951, 2477373, 2559024, 2838329, 8798450, 8833915 and 14 more]; ATP1B2 [PMID 2430951, 2477373, 2559024, 2838329, 8798450, 8833915 and 14 more]; ATP1B3 [PMID 2430951, 2477373, 2559024, 2838329, 8798450, 8833915 and 14 more]; ATP1B4 [PMID 8833915, 8946005, 8967342, 9159180, 10456317, 12177002 and 1 more]; BBOX1 [PMID 8946005, 8967342, 9753662]; CLTRN [PMID 8946005, 8967342, 12177002, 12445824, 15632147, 18195088 and 3 more]; FASN [PMID 4424886, 4441366, 5099217, 8329439, 8946005, 8967342 and 4 more]; IREB2 [PMID 8946005, 8967342, 10419470, 12177002, 12445824, 17244191 and 1 more]; PLOD1 [PMID 8946005, 8967342]; PLOD3 [PMID 8946005, 8967342]; RRM1 [PMID 1324004, 2206910, 8946005, 8967342, 12177002, 12445824 and 6 more]; RRM2 [PMID 1324004, 2206910, 8946005, 8967342, 12177002, 12445824 and 6 more]; RRM2B [PMID 1324004, 2206910, 8946005, 8967342, 12177002, 12445824 and 6 more]; SLC10A2 [PMID 6469982, 7592981, 8132774, 8946005, 8967342, 9109432 and 4 more]; SLC12A1 [PMID 7629105, 8640224, 8946005, 8967342, 10617769, 12177002 and 3 more]; SLC12A3 [PMID 8528245, 8670281, 8812482, 8946005, 8967342, 12177002 and 2 more]; SLC13A1 [PMID 8946005, 8967342, 10811962, 11161786, 12177002, 12445824]; SLC13A3 [PMID 8946005, 8967342, 10099705, 10794676, 12177002, 12445824]; SLC13A4 [PMID 8946005, 8967342, 10535998, 12177002, 12445824, 15607730].
SLC13A2 catalyses a step that follows the step catalysed by SLC13A5 [PMID 8946005, 8967342, 12177002, 12445824]; SLC17A1 [PMID 8815811, 8946005, 8967342, 12177002, 12445824, 12750889 and 2 more]; SLC17A2 [PMID 8815811, 8946005, 8967342, 12177002, 12445824, 12750889 and 2 more]; SLC17A3 [PMID 8815811, 8946005, 8967342, 12177002, 12445824, 12750889 and 2 more]; SLC17A4 [PMID 8815811, 8946005, 8967342, 12177002, 12445824, 12750889 and 2 more]; SLC1A1 [PMID 8946005, 8967342, 12177002, 12445824, 14530974]; SLC1A2 [PMID 8946005, 8967342, 12177002, 12445824, 14530974]; SLC1A4 [PMID 8946005, 8967342, 11824937, 12177002, 12445824, 14502423 and 1 more]; SLC1A5 [PMID 8946005, 8967342, 12177002, 12445824, 14530974]; SLC1A6 [PMID 8946005, 8967342, 12177002, 12445824, 14530974]; SLC1A7 [PMID 8946005, 8967342, 12177002, 12445824, 14530974]; SLC20A1 [PMID 8815811, 8946005, 8967342, 12177002, 12445824, 12750889 and 2 more]; SLC22A5 [PMID 8946005, 8967342, 10747860, 10891391, 10930503, 11133652 and 5 more]; SLC23A1 [PMID 8946005, 8967342, 10471399, 10556483, 10556521, 10631088 and 6 more]; SLC24A2 [PMID 8946005, 8967342, 9478004, 10484410, 10662833, 11294880 and 4 more]; SLC24A3 [PMID 8946005, 8967342, 9478004, 10484410, 10662833, 11294880 and 4 more]; SLC25A10 [PMID 8946005, 8967342, 14598172]; SLC25A20 [PMID 8946005, 8967342, 10823827, 12177002, 12445824]; SLC27A2 [PMID 8946005, 8967342, 10479480, 12177002, 12445824, 12856180 and 1 more]; SLC27A3 [PMID 8946005, 8967342, 9878842, 12177002, 12445824, 12856180 and 1 more]; SLC27A4 [PMID 8946005, 8967342, 9878842, 12177002, 12445824, 12856180 and 1 more]; SLC27A5 [PMID 8946005, 8967342, 10479480, 12177002, 12445824, 12856180 and 1 more]; SLC28A2 [PMID 8946005, 8967342, 12177002, 12445824, 12856181]; SLC28A3 [PMID 8946005, 8967342, 12177002, 12445824, 12856181]; SLC34A2 [PMID 8815811, 8946005, 8967342, 12177002, 12445824, 12750889 and 2 more].
SLC13A2 catalyses a step that follows the step catalysed by SLC34A3 [PMID 8815811, 8946005, 8967342, 12177002, 12445824, 12750889 and 2 more]; SLC38A1 [PMID 1348489, 1376926, 7534987, 8946005, 8954799, 8967342 and 13 more]; SLC38A2 [PMID 1348489, 7534987, 8946005, 8954799, 8967342, 10747860 and 11 more]; SLC38A3 [PMID 8946005, 8967342, 10823827, 12177002, 12445824, 12845534 and 1 more]; SLC38A4 [PMID 1348489, 1376926, 7534987, 8946005, 8954799, 8967342 and 13 more]; SLC38A5 [PMID 8946005, 8967342, 10823827, 12177002, 12445824, 12845534 and 1 more]; SLC3A1 [PMID 8946005, 8967342, 12177002, 12445824, 14770310]; SLC3A2 [PMID 1348489, 1376926, 7534987, 8946005, 8954799, 8967342 and 13 more]; SLC4A10 [PMID 8946005, 8967342, 12177002, 12445824, 14722772]; SLC4A7 [PMID 8946005, 8967342, 9235899, 9651366, 10347222, 10362779 and 10 more]; SLC4A8 [PMID 8946005, 8967342, 12177002, 12445824, 14722772]; SLC5A1 [PMID 1372904, 2490366, 7537337, 7789985, 8063771, 8559252 and 14 more]; SLC5A10 [PMID 1372904, 1415574, 7537337, 7789985, 8282810, 8946005 and 7 more]; SLC5A11 [PMID 1372904, 7537337, 7789985, 8946005, 8967342, 12039040 and 5 more]; SLC5A12 [PMID 1372904, 1415574, 7537337, 7789985, 8282810, 8946005 and 7 more]; SLC5A2 [PMID 1372904, 1415574, 7537337, 7789985, 8282810, 8946005 and 7 more]; SLC5A3 [PMID 1372904, 1415574, 2490366, 7537337, 7789985, 8063771 and 18 more]; SLC5A5 [PMID 1372904, 2490366, 7537337, 7789985, 8063771, 8559252 and 12 more]; SLC5A7 [PMID 8946005, 8967342, 11027560, 11068039, 12177002, 12445824 and 1 more]; SLC5A9 [PMID 1372904, 1415574, 7537337, 7789985, 8282810, 8946005 and 8 more]; SLC6A1 [PMID 8946005, 8967342, 12177002, 12445824, 12719981]; SLC6A11 [PMID 8946005, 8967342, 12177002, 12445824, 12719981]; SLC6A12 [PMID 8946005, 8967342, 12177002, 12445824, 12719981]; SLC6A13 [PMID 8946005, 8967342, 12177002, 12445824, 12719981]; SLC6A14 [PMID 1348489, 1376926, 7534987, 8946005, 8954799, 8967342 and 16 more].
SLC13A2 catalyses a step that follows the step catalysed by SLC6A2 [PMID 8946005, 8967342, 12177002, 12445824, 12719981]; SLC6A20 [PMID 8946005, 8967342, 12177002, 12445824, 15632147, 18195088 and 3 more]; SLC6A3 [PMID 8946005, 8967342, 12177002, 12445824, 12719981]; SLC6A4 [PMID 8946005, 8967342, 12177002, 12445824, 12719981]; SLC6A5 [PMID 8946005, 8967342, 12177002, 12445824, 12719981]; SLC6A6 [PMID 1324004, 2206910, 8010975, 8946005, 8967342, 12177002 and 6 more]; SLC6A7 [PMID 8946005, 8967342, 12177002, 12445824, 12719981]; SLC6A8 [PMID 8946005, 8967342, 12177002, 12445824, 12719981]; SLC7A1 [PMID 1348489, 1376926, 7534987, 8946005, 8954799, 8967342 and 13 more]; SLC7A2 [PMID 1348489, 1376926, 7534987, 8946005, 8954799, 8967342 and 13 more]; SLC7A3 [PMID 1348489, 1376926, 7534987, 8946005, 8954799, 8967342 and 13 more]; SLC7A5 [PMID 8946005, 8967342, 12177002, 12445824, 14770309, 14770310]; SLC7A6 [PMID 8946005, 8967342, 11546643, 12177002, 12445824, 14770309 and 2 more]; SLC7A7 [PMID 8946005, 8967342, 11546643, 12177002, 12445824, 14770310 and 1 more]; SLC7A9 [PMID 8946005, 8967342, 12177002, 12445824, 12811560]; SLC8A2 [PMID 2484986, 8946005, 8967342, 12177002, 12406570, 12445824]; SLC9A1 [PMID 2536298, 2581505, 7631746, 7759094, 8199403, 8595899 and 7 more]; SLC9A2 [PMID 2536298, 2581505, 7631746, 7759094, 8199403, 8595899 and 7 more]; SLC9A3 [PMID 2536298, 2581505, 7631746, 7759094, 8199403, 8595899 and 7 more]; SLC9A4 [PMID 2536298, 2581505, 7631746, 7759094, 8199403, 8595899 and 7 more]; SLC9A7 [PMID 8946005, 8967342, 11279194, 12177002, 12445824, 15522866]; SLC9A8 [PMID 8946005, 8967342, 11279194, 12177002, 12445824, 15522866]; TMLHE [PMID 627563, 8946005, 8967342, 11431483, 11802770]; UROD [PMID 4424886, 4441366, 5099217, 8329439, 8946005, 8967342 and 2 more].
SLC13A2 catalyses a step that precedes the step catalysed by ABCD1 [PMID 8946005, 8967342, 12177002, 12445824, 14598172]; ACLY [PMID 2295639, 8946005, 8967342, 12177002, 12445824]; ACO1 [PMID 8946005, 8967342, 10419470, 12177002, 12445824, 17244191 and 1 more]; ATP1A1 [PMID 2430951, 2477373, 2559024, 2838329, 8798450, 8833915 and 14 more]; ATP1A2 [PMID 2430951, 2477373, 2559024, 2838329, 8798450, 8833915 and 14 more]; ATP1A3 [PMID 2430951, 2477373, 2559024, 2838329, 8798450, 8833915 and 14 more]; ATP1A4 [PMID 2430951, 2477373, 2559024, 2838329, 8798450, 8833915 and 14 more]; ATP1B1 [PMID 2430951, 2477373, 2559024, 2838329, 8798450, 8833915 and 14 more]; ATP1B2 [PMID 2430951, 2477373, 2559024, 2838329, 8798450, 8833915 and 14 more]; ATP1B3 [PMID 2430951, 2477373, 2559024, 2838329, 8798450, 8833915 and 14 more]; ATP1B4 [PMID 8833915, 8946005, 8967342, 9159180, 10456317, 12177002 and 1 more]; CLTRN [PMID 8946005, 8967342, 12177002, 12445824, 15632147, 18195088 and 3 more]; CLYBL [PMID 8946005, 8967342, 11741334, 12177002, 12445824]; FASN [PMID 4424886, 4441366, 5099217, 8329439, 8946005, 8967342 and 4 more]; IREB2 [PMID 8946005, 8967342, 10419470, 12177002, 12445824, 17244191 and 1 more]; RRM1 [PMID 1324004, 2206910, 8946005, 8967342, 12177002, 12445824 and 6 more]; RRM2 [PMID 1324004, 2206910, 8946005, 8967342, 12177002, 12445824 and 6 more]; RRM2B [PMID 1324004, 2206910, 8946005, 8967342, 12177002, 12445824 and 6 more]; SLC10A2 [PMID 6469982, 7592981, 8132774, 8946005, 8967342, 9109432 and 4 more]; SLC12A1 [PMID 7629105, 8640224, 8946005, 8967342, 10617769, 12177002 and 3 more]; SLC12A3 [PMID 8528245, 8670281, 8812482, 8946005, 8967342, 12177002 and 2 more]; SLC13A1 [PMID 8946005, 8967342, 10811962, 11161786, 12177002, 12445824]; SLC13A3 [PMID 8946005, 8967342, 10099705, 10794676, 12177002, 12445824]; SLC13A4 [PMID 8946005, 8967342, 10535998, 12177002, 12445824, 15607730]; SLC13A5 [PMID 8946005, 8967342, 12177002, 12445824].
SLC13A2 catalyses a step that precedes the step catalysed by SLC17A1 [PMID 8815811, 8946005, 8967342, 12177002, 12445824, 12750889 and 2 more]; SLC17A2 [PMID 8815811, 8946005, 8967342, 12177002, 12445824, 12750889 and 2 more]; SLC17A3 [PMID 8815811, 8946005, 8967342, 12177002, 12445824, 12750889 and 3 more]; SLC17A4 [PMID 8815811, 8946005, 8967342, 12177002, 12445824, 12750889 and 2 more]; SLC1A1 [PMID 8946005, 8967342, 12177002, 12445824, 14530974]; SLC1A2 [PMID 8946005, 8967342, 12177002, 12445824, 14530974]; SLC1A4 [PMID 8946005, 8967342, 11824937, 12177002, 12445824, 14502423 and 1 more]; SLC1A5 [PMID 8946005, 8967342, 12177002, 12445824, 14530974]; SLC1A6 [PMID 8946005, 8967342, 12177002, 12445824, 14530974]; SLC1A7 [PMID 8946005, 8967342, 12177002, 12445824, 14530974]; SLC20A1 [PMID 8815811, 8946005, 8967342, 12177002, 12445824, 12750889 and 2 more]; SLC22A5 [PMID 8946005, 8967342, 10747860, 10891391, 10930503, 11133652 and 5 more]; SLC23A1 [PMID 8946005, 8967342, 10471399, 10556483, 10556521, 10631088 and 6 more]; SLC24A2 [PMID 8946005, 8967342, 9478004, 10484410, 10662833, 11294880 and 4 more]; SLC24A3 [PMID 8946005, 8967342, 9478004, 10484410, 10662833, 11294880 and 4 more]; SLC25A10 [PMID 8946005, 8967342, 14598172]; SLC25A20 [PMID 8946005, 8967342, 10823827, 12177002, 12445824]; SLC27A2 [PMID 8946005, 8967342, 10479480, 12177002, 12445824, 12856180 and 1 more]; SLC27A3 [PMID 8946005, 8967342, 9878842, 12177002, 12445824, 12856180 and 1 more]; SLC27A4 [PMID 8946005, 8967342, 9878842, 12177002, 12445824, 12856180 and 1 more]; SLC27A5 [PMID 8946005, 8967342, 10479480, 12177002, 12445824, 12856180 and 1 more]; SLC28A2 [PMID 8946005, 8967342, 12177002, 12445824, 12856181]; SLC28A3 [PMID 8946005, 8967342, 12177002, 12445824, 12856181]; SLC34A2 [PMID 8815811, 8946005, 8967342, 12177002, 12445824, 12750889 and 2 more]; SLC34A3 [PMID 8815811, 8946005, 8967342, 12177002, 12445824, 12750889 and 2 more].
SLC13A2 catalyses a step that precedes the step catalysed by SLC38A1 [PMID 1348489, 1376926, 7534987, 8946005, 8954799, 8967342 and 13 more]; SLC38A2 [PMID 1348489, 7534987, 8946005, 8954799, 8967342, 10747860 and 11 more]; SLC38A3 [PMID 8946005, 8967342, 10823827, 12177002, 12445824, 12845534 and 1 more]; SLC38A4 [PMID 1348489, 1376926, 7534987, 8946005, 8954799, 8967342 and 13 more]; SLC38A5 [PMID 8946005, 8967342, 10823827, 12177002, 12445824, 12845534 and 1 more]; SLC3A1 [PMID 8946005, 8967342, 12177002, 12445824, 14770310]; SLC3A2 [PMID 1348489, 1376926, 7534987, 8946005, 8954799, 8967342 and 13 more]; SLC4A10 [PMID 8946005, 8967342, 12177002, 12445824, 14722772]; SLC4A7 [PMID 8946005, 8967342, 9235899, 9651366, 10347222, 10362779 and 10 more]; SLC4A8 [PMID 8946005, 8967342, 12177002, 12445824, 14722772]; SLC5A1 [PMID 1372904, 2490366, 7537337, 7789985, 8063771, 8559252 and 14 more]; SLC5A10 [PMID 1372904, 1415574, 7537337, 7789985, 8282810, 8946005 and 7 more]; SLC5A11 [PMID 1372904, 7537337, 7789985, 8946005, 8967342, 12039040 and 5 more]; SLC5A12 [PMID 1372904, 1415574, 7537337, 7789985, 8282810, 8946005 and 7 more]; SLC5A2 [PMID 1372904, 1415574, 7537337, 7789985, 8282810, 8946005 and 7 more]; SLC5A3 [PMID 1372904, 1415574, 2490366, 7537337, 7789985, 8063771 and 18 more]; SLC5A5 [PMID 1372904, 2490366, 7537337, 7789985, 8063771, 8559252 and 12 more]; SLC5A7 [PMID 8946005, 8967342, 11027560, 11068039, 12177002, 12445824 and 1 more]; SLC5A9 [PMID 1372904, 1415574, 7537337, 7789985, 8282810, 8946005 and 8 more]; SLC6A1 [PMID 8946005, 8967342, 12177002, 12445824, 12719981]; SLC6A11 [PMID 8946005, 8967342, 12177002, 12445824, 12719981]; SLC6A12 [PMID 8946005, 8967342, 12177002, 12445824, 12719981]; SLC6A13 [PMID 8946005, 8967342, 12177002, 12445824, 12719981]; SLC6A14 [PMID 1348489, 1376926, 7534987, 8946005, 8954799, 8967342 and 16 more]; SLC6A2 [PMID 8946005, 8967342, 12177002, 12445824, 12719981].
SLC13A2 catalyses a step that precedes the step catalysed by SLC6A20 [PMID 8946005, 8967342, 12177002, 12445824, 15632147, 18195088 and 3 more]; SLC6A3 [PMID 8946005, 8967342, 12177002, 12445824, 12719981]; SLC6A4 [PMID 8946005, 8967342, 12177002, 12445824, 12719981]; SLC6A5 [PMID 8946005, 8967342, 12177002, 12445824, 12719981]; SLC6A6 [PMID 1324004, 2206910, 8010975, 8946005, 8967342, 12177002 and 6 more]; SLC6A7 [PMID 8946005, 8967342, 12177002, 12445824, 12719981]; SLC6A8 [PMID 8946005, 8967342, 12177002, 12445824, 12719981]; SLC7A1 [PMID 1348489, 1376926, 7534987, 8946005, 8954799, 8967342 and 13 more]; SLC7A2 [PMID 1348489, 1376926, 7534987, 8946005, 8954799, 8967342 and 13 more]; SLC7A3 [PMID 1348489, 1376926, 7534987, 8946005, 8954799, 8967342 and 13 more]; SLC7A5 [PMID 8946005, 8967342, 12177002, 12445824, 14770309, 14770310]; SLC7A6 [PMID 8946005, 8967342, 11546643, 12177002, 12445824, 14770309 and 2 more]; SLC7A7 [PMID 8946005, 8967342, 11546643, 12177002, 12445824, 14770310 and 1 more]; SLC7A9 [PMID 8946005, 8967342, 12177002, 12445824, 12811560]; SLC8A2 [PMID 2484986, 8946005, 8967342, 12177002, 12406570, 12445824]; SLC9A1 [PMID 2536298, 2581505, 7631746, 7759094, 8199403, 8595899 and 7 more]; SLC9A2 [PMID 2536298, 2581505, 7631746, 7759094, 8199403, 8595899 and 7 more]; SLC9A3 [PMID 2536298, 2581505, 7631746, 7759094, 8199403, 8595899 and 7 more]; SLC9A4 [PMID 2536298, 2581505, 7631746, 7759094, 8199403, 8595899 and 7 more]; SLC9A7 [PMID 8946005, 8967342, 11279194, 11940519, 12177002, 12445824 and 1 more]; SLC9A8 [PMID 8946005, 8967342, 11279194, 12177002, 12445824, 15522866]; UROD [PMID 4424886, 4441366, 5099217, 8329439, 8946005, 8967342 and 2 more].
SLC13A2 controls transport of the chemical Sodium [PMID 8946005, 8967342, 12177002, 12445824]; citrate(3-) [PMID 8946005, 8967342, 12177002, 12445824]; succinate(2-) [PMID 8946005, 8967342].